Oxalate degradation in Escherichia coli O6:H1 (strain CFT073 / ATCC 700928 / UPEC)

Class: Metabolic intermediate degradation

Sub-pathway: CO(2) and formate from oxalate
Step 1 of 2: Formyl-CoA:oxalate CoA-transferase, gene frc (c2910), UniProt Q8FFE8, EC 2.8.3.16
  formyl-CoA + oxalate = oxalyl-CoA + formate [RHEA:16545]
  Function: Involved in the catabolism of oxalate and in the adapatation to low pH via the induction of the oxalate-dependent acid tolerance response (ATR). Catalyzes the transfer of the CoA moiety from formyl-CoA to oxalate (By similarity).
  Evidence for the pathway: by sequence model
